SIRPB1: innate immunity interactions
Curated in InnateDB. Organism: Homo sapiens.

- SIRPB1 physically associates with SIRPB1 (physical association). anti tag coimmunoprecipitation, fibroblast, kidney, PMID 16081415